# hsa-miR-620
Organism: Homo sapiens
Identifier: MIMAT0003289

Regulation collected from pathway and interaction resources:
- TAL1 (T-cell acute lymphocytic leukemia protein 1) represses transcription of hsa-miR-620 [TransmiR; PMID 23857984]